OR10G3 (Homo sapiens): relations recorded in Comparative Toxicogenomics Database

OR10G3 is affected by benzo[a]pyrene [PMID 22316170, 27901495].